OLFML2A: innate immunity interactions
Curated in InnateDB. Organism: Homo sapiens.

- APP physically associates with OLFML2A (physical association). protein array, PMID 21832049